microRNA: hsa-miR-6878-3p
Species: Homo sapiens
Database: miRTarBase
Content: experimentally tested microRNA to target interactions; genes are those of the organism named

Weak evidence from HITS-CLIP, PMID 19536157 (7):
- SVOP (SV2 related protein)
- B4GALNT3 (beta-1,4-N-acetyl-galactosaminyltransferase 3)
- BKGD (beta-keto-L-gulonate decarboxylase)
- ZNF638 (zinc finger protein 638)
- VAMP1 (vesicle associated membrane protein 1)
- CABP4 (calcium binding protein 4)
- BCL2L13 (BCL2 like 13)

Weak evidence from HITS-CLIP, PMID 22927820 (2):
MTMR9, TMEM186

Weak evidence from HITS-CLIP, PMID 23313552 (38):
- MYLK3 (myosin light chain kinase 3)
- NSUN4 (NOP2/Sun RNA methyltransferase 4)
- FAAP24 (FA core complex associated protein 24)
- SUGP1 (SURP and G-patch domain containing 1)
- RNF19B (ring finger protein 19B)
- AGMAT (agmatinase (putative))
- GK5 (glycerol kinase 5)
- CCDC125 (coiled-coil domain containing 125)
- UBOX5 (U-box domain containing 5)
- SPRING1 (SREBF pathway regulator in golgi 1)
- LINC00598 (long independently transcribed non-coding RNA 598)
- HAS2 (hyaluronan synthase 2)
- ZYG11A (zyg-11 family member A, cell cycle regulator)
- SH3BP5 (SH3 domain binding protein 5)
- LGSN (lengsin, lens protein with glutamine synthetase domain)
- HMGB1 (high mobility group box 1)
- H2BC11 (H2B clustered histone 11)
- ISCA2 (iron-sulfur cluster assembly 2)
- GTF2H3 (general transcription factor IIH subunit 3)
- MYO1F (myosin IF)
- HS3ST1 (heparan sulfate-glucosamine 3-sulfotransferase 1)
- CPT1A (carnitine palmitoyltransferase 1A)
- PGM2L1 (phosphoglucomutase 2 like 1)
- TRIOBP (TRIO and F-actin binding protein)
- PRXL2A (peroxiredoxin like 2A)
- MSRB2 (methionine sulfoxide reductase B2)
- DRAXIN (dorsal inhibitory axon guidance protein)
- ZNF7 (zinc finger protein 7)
- KCNK6 (potassium two pore domain channel subfamily K member 6)
- ZNF578 (zinc finger protein 578)
- SGTB (small glutamine rich tetratricopeptide repeat co-chaperone beta)
- ZNF426 (zinc finger protein 426)
- TXK (TXK tyrosine kinase)
- PCP4L1 (Purkinje cell protein 4 like 1)
- GPRIN3 (GPRIN family member 3)
- F2RL1 (F2R like trypsin receptor 1)
- DNAJB4 (DnaJ heat shock protein family (Hsp40) member B4)
- FOXRED2 (FAD dependent oxidoreductase domain containing 2)

Weak evidence from HITS-CLIP, PMID 23824327 (89):
AAK1, ADK, AKR7A2, ANTXR1, APOBEC3A, ARPC2, C15orf40, C2orf72, CAND1, CARHSP1, CCR4, CDK4, CEP104, CISD2, CMBL, CNKSR3, COL9A2, CXorf38, DEGS1, DHTKD1, EIF2A, ENSA, F2RL3, FAM221B, FBLIM1,
FBXL2, FBXO44, FPR2, FUT2, FXN, GMEB1, GNAL, HFE, HRH4, HSPA4L, ICA1L, IDE, IFT38, ITGAL, JDP2, LIAS, LYRM2, MACF1, MANEAL, MCTS1, MRTO4, MSANTD3, NANOS1, NEK8, NIPAL1,
NOA1, NPHP3, NUDT3, OPA3, ORAI2, PDE6A, PGK1, PIGM, PIK3C2A, PLIN3, PLSCR1, PNPLA3, PRR13, RBL1, RPS6, RTL10, RTN2, SCO1, SEC24D, SEMA3E, SENP8, SIAH3, SLC38A5, TM4SF5, TMEM181,
TMX4, TOMM40, TRIM27, TTC31, WFDC6, XPOT, XRCC2, YPEL1, ZC2HC1C, ZCCHC8, ZNF34, ZNF431, ZNF568, ZNF626

Weak evidence from HITS-CLIP, PMID 27418678 (2):
CEP126, PHETA1

Weak evidence from HITS-CLIP, PMID 28735896 (2):
- XPC (XPC complex subunit, DNA damage recognition and repair factor)
- KREMEN1 (kringle containing transmembrane protein 1)

Weak evidence from PAR-CLIP, PMID 21572407 (1):
TMEM97

Weak evidence from PAR-CLIP, PMID 22012620 (4):
- FOXN3 (forkhead box N3)
- MON1B (MON1 vesicular trafficking associated B)
- TMEM67 (transmembrane protein 67)
- ZNF582 (zinc finger protein 582)

Weak evidence from PAR-CLIP, PMID 23446348 (6):
- AGO3 (argonaute RISC catalytic component 3)
- CACYBP (calcyclin binding protein)
- CYCS (cytochrome c, somatic)
- DSTYK (dual serine/threonine and tyrosine protein kinase)
- SDHAF1 (succinate dehydrogenase complex assembly factor 1)
- SLC35F6 (solute carrier family 35 member F6)

Weak evidence from PAR-CLIP, PMID 23592263 (5):
SLC38A2 C19orf53 CAPN15 MCFD2 CBX5

Weak evidence from PAR-CLIP, PMID 23708386 (1):
H4C7

Weak evidence from PAR-CLIP, PMID 24398324 (1):
- TNRC6A (trinucleotide repeat containing adaptor 6A)

Weak evidence from PAR-CLIP, PMID 26701625 (6):
ARL17B, GLG1, KCNC4, NTSR1, SMCR8, TMEM263

Weak evidence from PAR-CLIP, PMID 27292025 (5):
RPL41 GPBP1 STC2 IFITM3 ZNF70
